Genome-scale metabolic model of Staphylococcus epidermidis ATCC 12228 (BioModels MODEL2012220002): sep00401
Organism: Staphylococcus epidermidis ATCC 12228
4 reactions and 2 genes.

- NAD+ + Prephenate => 3-(4-Hydroxyphenyl)pyruvate + CO2 + NADH in the cytosol. Prephenate dehydrogenase (EC 1.3.1.12), encoded by NP_764602.1.
- 2-Oxoglutarate + L-Tyrosine <=> 3-(4-Hydroxyphenyl)pyruvate + L-Glutamate in the cytosol. Tyrosine transaminase (EC 2.6.1.1, 2.6.1.5, 2.6.1.57, 2.6.1.9), encoded by NP_764059.1.
- L-Glutamate + 3-(Imidazol-4-yl)-2-oxopropyl phosphate => 2-Oxoglutarate + L-Histidinol phosphate in the cytosol. Histidinol-phosphate transaminase (EC 2.6.1.9), encoded by NP_764059.1.
- 2-Oxoglutarate + L-Phenylalanine <=> L-Glutamate + Phenylpyruvate in the cytosol. Phenylalanine transaminase (EC 2.6.1.1, 2.6.1.5, 2.6.1.57, 2.6.1.9, 2.6.1.42, 2.6.1.58), encoded by NP_764059.1.